MRPL23 (mitochondrial ribosomal protein L23)
Signalling relations curated in SPIKE. Organism: Homo sapiens.

- Upstream: MYC activates (+) MRPL23 by transcription regulation. MYC putative target genes [Zeller 2006, PMID 17093053]
- Interacts with: ATG12 (Y2H) [PMID 17145710, 17353931]; RAB5IF (Y2H) [PMID 17145710, 17353931]